MNXR190922: Diamine transaminase

Reaction: acetyl-CoA (MNXM1104266) + spermine (MNXM408) = H(+) (MNXM1) + N(1)-acetylspermine (MNXM600) + CoA (MNXM727276)
Mass and charge balanced.
Compounds:
- acetyl-CoA (MNXM1104266; chebi:57288), C23H34N7O17P3S, charge -4, SMILES CC(=O)SCCNC(=O)CCNC(=O)[C@H](O)C(C)(C)COP(=O)([O-])OP(=O)([O-])OC[C@H]1O[C@@H](N2C=NC3=C2N=CN=C3N)[C@H](O)[C@@H]1OP(=O)([O-])[O-]
- spermine (MNXM408; chebi:45725), C10H30N4, charge 4, SMILES [NH3+]CCC[NH2+]CCCC[NH2+]CCC[NH3+]
- H(+) (MNXM1; mnx:PROTON), H, charge 1, SMILES [H+]
- N(1)-acetylspermine (MNXM600; chebi:58101), C12H31N4O, charge 3, SMILES CC(=O)NCCC[NH2+]CCCC[NH2+]CCC[NH3+]
- CoA (MNXM727276; chebi:57287), C21H32N7O16P3S, charge -4, SMILES CC(C)(COP(=O)([O-])OP(=O)([O-])OC[C@H]1O[C@@H](N2C=NC3=C2N=CN=C3N)[C@H](O)[C@@H]1OP(=O)([O-])[O-])[C@@H](O)C(=O)NCCC(=O)NCCS
EC numbers: 2.3.1.57 (diamine N-acetyltransferase)

The same reaction in each source database:
- BiGG DIAT (Diamine transaminase): Coenzyme A + H+ + N1 Acetylspermine C12H31N4O = Acetyl-CoA + Spermine C10H30N4
- BiGG RE1238X (RE1238): Coenzyme A + H+ + N1 Acetylspermine C12H31N4O = Acetyl-CoA + Spermine C10H30N4
- MetaCyc RXN-9939: acetyl-CoA + spermine => N1-acetylspermine + coenzyme A + H+
- Rhea 33099: spermine + acetyl-CoA = N(1)-acetylspermine + CoA + H(+)
- SABIO-RK 7729: Acetyl-CoA + Spermine = Coenzyme A + N1-Acetylspermine
- ModelSEED rxn09880 (RXN-9939.c; Diamine transaminase): Acetyl-CoA + Spermine = CoA + H+ + N1-Acetylspermine
- VMH HMR_6929: h + Coenzyme A + N(1)-acetylsperminium(3+) => Acetyl-CoA + spermine(4+)
- VMH RE1238X: Acetyl-CoA + spermine(4+) => h + Coenzyme A + N(1)-acetylsperminium(3+)
